KDM4A: pathway-derived functional interactions
Reactome functional interaction network. Organism: Homo sapiens.

KDM4A acts on [catalysis, shared input] RPS27A, SUMO1, UBA52, UBB, UBC, UBE2I.
KDM4A is functionally linked, without direction, to [same complex, shared input] ATM, GPS2, H2AX, H3-4, H4C1, HERC2, KAT5, MDC1, MRE11, NBN, NR1H2, NR1H3, NSD2, PIAS4, RAD50, RNF168, RNF8, RXRA, RXRB, UBE2N, UBE2V2.